Pathway figure: The GAs/cAMP/PKA Pathway in BA and the Intervention of TMP
Paper: Tetramethylpyrazine modulates airway inflammation and remodeling in bronchial asthma: A review. Zichao Han, et al. Clinics (Sao Paulo). 2025;80(NA). PMC12492261, F3

Caption: Mechanisms of the Gαs/cAMP/PKA Pathway in BA and the Intervention of TMP. AC, Adenylate Cyclase; ATP, Adenosine Triphosphate; Camp, cyclic Adenosine Monophosphate; CREB, cAMP-Response Element Binding; CREM, cAMP-Response Element Modulating; GPCRs, G Protein-Coupled Receptors; IL, Interleukin; PKA, Protein Kinase A; TMP, Tetramethylpyrazine
